Coenzyme A biosynthesis in Francisella philomiragia subsp. philomiragia (strain ATCC 25017 / CCUG 19701 / FSC 153 / O#319-036)

Class: Cofactor biosynthesis

Sub-pathway: CoA from (R)-pantothenate
Step 4 of 5: Phosphopantetheine adenylyltransferase, gene coaD (Fphi_0122), UniProt B0TYA1, EC 2.7.7.3
  (R)-4'-phosphopantetheine + ATP + H(+) = 3'-dephospho-CoA + diphosphate [RHEA:19801]
  Cofactors: Mg(2+)
  Location: Cytoplasm
  Evidence for the pathway: by sequence model
